A compound

Properties:
- Formula: C14H8N2O
- Exact mass: 220.0637
- Mol weight: 220.23

Name of this compound: Canthin-6-one
KEGG compound C09098
Also called: 6H-Indolo(3,2,1-de)(1,5)naphthyridin-6-one

Cross-references:
- CAS: 479-43-6
- PubChem: 11290
- ChEBI: 3363
- KNApSAcK: C00001701
- NIKKAJI: J12.535K
